Organism: Pseudomonas aeruginosa PAO1
Location: Cytoplasmic Membrane
General function: positive regulation of transcription, DNA-templated
Specific function: phosphorelay sensor kinase activity, phosphorelay sensor kinase activity, phosphorelay sensor kinase activity

Protein: sensor kinase, EraS ExaD (eraS, PA1979); also called exaD